Organism: Homo sapiens

Regulation collected from pathway and interaction resources:
- MLXIPL (Carbohydrate-responsive element-binding protein) induces transcription of [this gene product] [ExTRI, NTNU.Curated; PMID 23112875]
- Binding partners, no direction known: [this gene product] [HINT, HPRD; PMID 21033679, 21767952, 24900346, 28853885, 32910646, 37712434, 37992274, 12941785, 2996495]

Intercellular roles and location: intracellular

Target: KHK
Identifier: P50053
Protein name: Ketohexokinase